N(7)-methylguanine-tRNA biosynthesis in Streptococcus pyogenes serotype M12 (strain MGAS2096)

Class: tRNA modification

Member: tRNA (guanine-N(7)-)-methyltransferase, gene trmB (MGAS2096_Spy1493), UniProt Q1JAB6, EC 2.1.1.33
  guanosine(46) in tRNA + S-adenosyl-L-methionine = N(7)-methylguanosine(46) in tRNA + S-adenosyl-L-homocysteine [RHEA:42708]
  Evidence for the pathway: by sequence model
